Scopoletin
Homo sapiens, Comparative Toxicogenomics Database, MeSH D012603

Interactions in context:
- Scopoletin inhibits the reaction [Palmitic Acid results in increased activity of CASP3 protein] (PMID 34979142)
- UGT1A1 protein results in increased glucuronidation of Scopoletin (PMID 15802387)
- UGT1A10 protein results in increased glucuronidation of Scopoletin (PMID 15802387)
- UGT1A3 protein results in increased glucuronidation of Scopoletin (PMID 15802387)
- UGT1A6 protein results in increased glucuronidation of Scopoletin (PMID 15802387)
- UGT1A7 protein results in increased glucuronidation of Scopoletin (PMID 15802387)
- UGT1A8 protein results in increased glucuronidation of Scopoletin (PMID 15802387)
- UGT1A9 protein results in increased glucuronidation of Scopoletin (PMID 15044611, 15802387)
- UGT2B15 protein results in increased metabolism of Scopoletin (PMID 7835232)
- XPC protein affects the susceptibility to Scopoletin (PMID 22280988)

Effects on cell and tissue processes:
- Scopoletin inhibits the reaction [[Palmitic Acid affects reactive oxygen species metabolic process] which results in increased abundance of Reactive Oxygen Species], in Hep G2 Cells (PMID 34979142)
